RHEA:29723: glyoxylate(in) = glyoxylate(out)

Left side:
- glyoxylate (inside): CHEBI:36655; formula C2HO3, charge -1; SMILES O=CC(=O)[O-]
Right side:
- glyoxylate (outside): CHEBI:36655; formula C2HO3, charge -1; SMILES O=CC(=O)[O-]
Reaction SMILES (left to right): [H]C(=O)C(=O)[O-]>>[H]C(=O)C(=O)[O-]
Status: approved, transport across a membrane, chemically balanced.
Cross-references: Reactome R-HSA-6784434.4; Reactome R-HSA-6784436.6; EcoCyc RXN0-1982; MetaCyc RXN0-1982
Comment: The transport mechanism is unknown.
